MNXR133483: glucose-6-phosphate dehydrogenase (NADP(+))

Reaction: NADH (MNXM10) + 2-Deoxy-6-phospho-D-glucono-1,5-lactone (MNXM164126) = 2-deoxy-D-glucose 6-phosphate (MNXM730536) + NAD(+) (MNXM8)
Not balanced or not checked.
Compounds:
- NADH (MNXM10; chebi:57945), C21H27N7O14P2, charge -2, SMILES NC(=O)C1=CN([C@@H]2O[C@H](COP(=O)([O-])OP(=O)([O-])OC[C@H]3O[C@@H](N4C=NC5=C4N=CN=C5N)[C@H](O)[C@@H]3O)[C@@H](O)[C@H]2O)C=CC1
- 2-Deoxy-6-phospho-D-glucono-1,5-lactone (MNXM164126; sabiorkM:22930)
- 2-deoxy-D-glucose 6-phosphate (MNXM730536; chebi:16043), C6H13O8P, charge 0, SMILES O=CC[C@@H](O)[C@H](O)[C@H](O)COP(=O)(O)O
- NAD(+) (MNXM8; chebi:57540), C21H26N7O14P2, charge -1, SMILES NC(=O)C1=CC=C[N+]([C@@H]2O[C@H](COP(=O)([O-])OP(=O)([O-])OC[C@H]3O[C@@H](N4C=NC5=C4N=CN=C5N)[C@H](O)[C@@H]3O)[C@@H](O)[C@H]2O)=C1
EC numbers: 1.1.1.49 (glucose-6-phosphate dehydrogenase (NADP(+)))

The same reaction in each source database:
- SABIO-RK 7800: NAD+ + 2-Deoxy-D-glucose 6-phosphate = NADH + H+ + 2-Deoxy-6-phospho-D-glucono-1,5-lactone
